Pathway figure: Proposed mechanisms of neoplastic transformation of small intestinal ILCs in refractory CD II
Paper: Innate Lymphoid Cells and Celiac Disease: Current Perspective. Xuechen Yu, et al. Cell Mol Gastroenterol Hepatol. 2021;11(3):803-814. PMC7851184, F2
Candidate Homo sapiens genes, from OCR of the figure and alias matching: PCNA, IL15, FOXP3, CD4, NOTCH1

Caption: Proposed mechanisms of neoplastic transformation of small intestinal ILCs in refractory CD II. In RCD II patients, small intestinal IELs exhibiting an aberrant phenotype (Lin–, sCD3–, and iCD3+) have been proposed to represent expansion of ieILC1s. IL15 derived from epithelial cells and other cytokines secreted by lamina propria CD4+ T-helper type 1 cells (IL2, IL21, and TNF-α) have been shown to induce maturation arrest, proliferation, and expansion of the aberrant IELs by inducing granzyme B–dependent cleavage of intracellular NOTCH1 and activation of the JAK-STAT signaling pathway. Acquisition of JAK/STAT pathway gene mutations and decreased PCNA expression may facilitate development of additional genomic abnormalities that fuel the transformation to EATL.
